Curated chemical-gene interactions, Comparative Toxicogenomics Database
Organism: Canis lupus familiaris

The compound results in increased activity of protein:
- REN (PMID 6103674)

Interactions in context:
- Atenolol inhibits the reaction [the compound results in increased activity of REN protein] (PMID 6103674)
- Pindolol inhibits the reaction [the compound results in increased activity of REN protein] (PMID 6103674)
- Propranolol inhibits the reaction [the compound results in increased activity of REN protein] (PMID 6103674)
- xibenolol inhibits the reaction [the compound results in increased activity of REN protein] (PMID 6103674)

Effects on cell and tissue processes:
- [Aminophylline co-treated with the compound] results in increased lipid catabolic process, in Subcutaneous Fat (PMID 7195565)
- the compound results in increased lipid catabolic process, in Myocardium (PMID 531484)
- the compound results in increased lipid catabolic process, in Adipocytes, White (PMID 10344530)
- Niacin inhibits the reaction [the compound results in increased lipid catabolic process], in Myocardium (PMID 531484)
- Carteolol inhibits the reaction [the compound affects regulation of blood pressure], in Cardiovascular System (PMID 1093960)
- IPS 339 inhibits the reaction [the compound results in decreased regulation of blood pressure], in Blood Vessels (PMID 6103674)
- the compound affects regulation of blood pressure, in Cardiovascular System (PMID 1093960, 3800058, 6870387)
- [the compound co-treated with Phenoxybenzamine] results in decreased regulation of blood pressure, in Blood Vessels (PMID 2900909)
- the compound results in decreased regulation of blood pressure, in Cardiovascular System (PMID 6688273, 8723168)
- the compound results in decreased regulation of blood pressure, in Heart (PMID 234546)
- the compound results in decreased regulation of blood pressure, in Blood Vessels (PMID 2900909, 6103674)
- nifenalol inhibits the reaction [the compound results in decreased regulation of blood pressure], in Cardiovascular System (PMID 6688273)
- Pindolol inhibits the reaction [the compound results in decreased regulation of blood pressure], in Blood Vessels (PMID 6103674)
- Propranolol inhibits the reaction [the compound affects regulation of blood pressure], in Cardiovascular System (PMID 3800058)
- Propranolol inhibits the reaction [the compound results in decreased regulation of blood pressure], in Cardiovascular System (PMID 6688273)
- Propranolol inhibits the reaction [the compound results in decreased regulation of blood pressure], in Blood Vessels (PMID 2900909, 6103674)
- xibenolol inhibits the reaction [the compound results in decreased regulation of blood pressure], in Blood Vessels (PMID 6103674)
- the compound affects regulation of cardiac muscle cell contraction, in Myocytes, Cardiac (PMID 25820236)
- amosulalol inhibits the reaction [the compound results in increased regulation of heart rate], in Heart (PMID 6129981)
- Atenolol inhibits the reaction [the compound results in increased regulation of heart rate], in Heart (PMID 6103674)
- Carteolol inhibits the reaction [the compound affects regulation of heart rate], in Cardiovascular System (PMID 1093960)
- Carteolol inhibits the reaction [the compound results in increased regulation of heart rate], in Heart (PMID 1093960)
- esmolol inhibits the reaction [the compound results in increased regulation of heart rate], in Heart (PMID 2893394)
- the compound affects regulation of heart rate, in Heart (PMID 3800058, 6870387)
- the compound affects regulation of heart rate, in Cardiovascular System (PMID 1093960)
- [the compound co-treated with ICI D2788] results in increased regulation of heart rate, in Heart Atria (PMID 20601460)
- [the compound co-treated with Phenoxybenzamine] results in increased regulation of heart rate, in Heart (PMID 2900909)
- the compound results in increased regulation of heart rate, in Heart (PMID 1093960, 1683912, 1823214)
- the compound results in increased regulation of heart rate, in Cardiovascular System (PMID 5136459)
- the compound results in increased regulation of heart rate, in Heart Atria (PMID 19914141, 20601460, 21040091)
- Magnesium Sulfate inhibits the reaction [the compound results in increased regulation of heart rate], in Heart (PMID 1823214)
- nifenalol inhibits the reaction [the compound results in increased regulation of heart rate], in Heart (PMID 6688273)
- Pindolol inhibits the reaction [the compound results in increased regulation of heart rate], in Heart (PMID 6103674)
- Propranolol inhibits the reaction [the compound affects regulation of heart rate], in Heart (PMID 3800058)
- Propranolol inhibits the reaction [the compound results in increased regulation of heart rate], in Heart (PMID 2900909, 6103674, 6248350)
- xibenolol inhibits the reaction [the compound results in increased regulation of heart rate], in Heart (PMID 6103674)
- Glyburide inhibits the reaction [the compound affects regulation of membrane potential], in Saphenous Vein, Muscle, Smooth, Vascular (PMID 7529310)
- ICI 118551 inhibits the reaction [the compound affects regulation of membrane potential], in Saphenous Vein, Muscle, Smooth, Vascular (PMID 7529310)
- the compound affects regulation of membrane potential, in Heart (PMID 9612364)
- the compound affects regulation of membrane potential, in Saphenous Vein, Muscle, Smooth, Vascular (PMID 7529310)
- the compound affects regulation of membrane potential, in Heart Atria (PMID 21040091)
- the compound inhibits the reaction [Histamine results in increased regulation of organ growth], in Liver (PMID 1971191)
- the compound results in decreased regulation of organ growth, in Liver (PMID 1971191)
- the compound inhibits the reaction [Oxygen deficiency results in increased vasoconstriction], in Lung (PMID 5634)
- 15-Hydroxy-11 alpha,9 alpha-(epoxymethano)prosta-5,13-dienoic Acid affects the reaction [the compound results in increased vasodilation], in Lung, Blood Vessels (PMID 8397178)
- Bisoprolol inhibits the reaction [Glyburide inhibits the reaction [the compound results in increased vasodilation]], in Heart, Blood Vessels (PMID 7905717)
- Glyburide inhibits the reaction [the compound results in increased vasodilation], in Heart, Blood Vessels (PMID 7905717)
- Halothane promotes the reaction [the compound results in increased vasodilation], in Lung, Blood Vessels (PMID 12151940)
- the compound results in increased vasodilation, in Lung (PMID 5634)
- the compound results in increased vasodilation, in Heart, Blood Vessels (PMID 7905717)
- the compound results in increased vasodilation, in Lung, Blood Vessels (PMID 12151940, 8397178)
- the compound results in increased vasodilation, in Stomach, Blood Vessels (PMID 242223)
- Propranolol inhibits the reaction [the compound results in increased vasodilation], in Lung (PMID 5634)
- Propranolol inhibits the reaction [the compound results in increased vasodilation], in Stomach, Blood Vessels (PMID 242223)

Compound: Isoproterenol (MeSH D007545)
